Organism: Homo sapiens

## Subunits
Proliferating cell nuclear antigen (PCNA, UniProt P12004)
X-ray repair cross-complementing protein 5 (XRCC5, UniProt P13010), EC 3.6.4.-. Single-stranded DNA-dependent ATP-dependent helicase. Has a role in chromosome translocation. The DNA helicase II complex binds preferentially to fork-like ends of double-stranded DNA in a cell cycle-dependent manner. It works in the 3'-5' direction. Binding to DNA may be mediated by XRCC6. Involved in DNA non-homologous end joining (NHEJ) required for double-strand break repair and V(D)J recombination. The XRCC5/6 dimer acts as regulatory subunit of the DNA-dependent protein kinase complex DNA-PK by increasing the affinity of the catalytic subunit PRKDC to DNA by 100-fold. The XRCC5/6 dimer is probably involved in stabilizing broken DNA ends and bringing them together. The assembly of the DNA-PK complex to DNA ends is required for the NHEJ ligation step. In association with NAA15, the XRCC5/6 dimer binds to the osteocalcin promoter and activates osteocalcin expression. The XRCC5/6 dimer probably also acts as a 5'-deoxyribose-5-phosphate lyase (5'-dRP lyase), by catalyzing the beta-elimination of the 5' deoxyribose-5-phosphate at an abasic site near double-strand breaks. XRCC5 probably acts as the catalytic subunit of 5'-dRP activity, and allows to 'clean' the termini of abasic sites, a class of nucleotide damage commonly associated with strand breaks, before such broken ends can be joined. The XRCC5/6 dimer together with APEX1 acts as a negative regulator of transcription.
X-ray repair cross-complementing protein 6 (XRCC6, UniProt P12956), EC 3.6.4.-; 4.2.99.-. Single-stranded DNA-dependent ATP-dependent helicase. Has a role in chromosome translocation. The DNA helicase II complex binds preferentially to fork-like ends of double-stranded DNA in a cell cycle-dependent manner. It works in the 3'-5' direction. Binding to DNA may be mediated by XRCC6. Involved in DNA non-homologous end joining (NHEJ) required for double-strand break repair and V(D)J recombination. The XRCC5/6 dimer acts as regulatory subunit of the DNA-dependent protein kinase complex DNA-PK by increasing the affinity of the catalytic subunit PRKDC to DNA by 100-fold. The XRCC5/6 dimer is probably involved in stabilizing broken DNA ends and bringing them together. The assembly of the DNA-PK complex to DNA ends is required for the NHEJ ligation step. Required for osteocalcin gene expression. Probably also acts as a 5'-deoxyribose-5-phosphate lyase (5'-dRP lyase), by catalyzing the beta-elimination of the 5' deoxyribose-5-phosphate at an abasic site near double-strand breaks. 5'-dRP lyase activity allows to 'clean' the termini of abasic sites, a class of nucleotide damage commonly associated with strand breaks, before such broken ends can be joined. The XRCC5/6 dimer together with APEX1 acts as a negative regulator of transcription.

Enzyme or complex: PCNA-KU antigen complex